TRIM32: innate immunity interactions
Curated in InnateDB. Organism: Homo sapiens.

Complex of 15 interactors (physical association). anti tag coimmunoprecipitation, epithelial cell, embryonic kidney cell line, PMID 21903422
TRIM32 interacts with TMEM173 (physical association). affinity chromatography technology, PMID 22745133; anti tag coimmunoprecipitation, epithelial cell, embryonic kidney cell line, PMID 25505063